# PPP1R1A (protein phosphatase 1 regulatory inhibitor subunit 1A)

Organism: Oryctolagus cuniculus
Source: PhosphoSitePlus regulatory sites

Modified sites with a known effect (1):
- T35 phosphorylation: QIRRRRPtPATLVLT | domain DARPP-32 | function: molecular association, regulation; enzymatic activity, inhibited | protein binding: PPP1CA (induced) | note: PKA-thiophosphorylated form of inhibitor-1 displays a different affnity to native and recombinant enzyme | PMID 29311589

Protein type: Inhibitor; Protein phosphatase, regulatory subunit
UniProt: P01099
